Drug: Ertugliflozin and metformin
KEGG drug D11067
Also called: Segluromet (TN)

Properties:
  Component: (Ertugliflozin pidolate | Ertugliflozin), (Metformin hydrochloride | Metformin)

Efficacy:
  Antidiabetic

Diseases:
  Type 2 diabetes mellitus

Interactions:
  Drug interaction

Class:
  Antidiabetic agent
  DG02044  Hypoglycemic agent
  DG03034  Combination of metformin and SGLT2 inhibitor

Classification:
  Anatomical Therapeutic Chemical (ATC) classification > A ALIMENTARY TRACT AND METABOLISM > A10 DRUGS USED IN DIABETES > A10B BLOOD GLUCOSE LOWERING DRUGS, EXCL. INSULINS > A10BD Combinations of oral blood glucose lowering drugs > A10BD23 Metformin and ertugliflozin
  USP drug classification > Blood Glucose Regulators > Antidiabetic Combinations > Ertugliflozin/ Metformin Hydrochloride
  Drug groups > Antidiabetic agent > DG02044  Hypoglycemic agent > DG03034  Combination of metformin and SGLT2 inhibitor
  Drug classes > Antidiabetic agent > DG02044  Hypoglycemic agent
  New drug approvals in Europe [br08329.html] > European public assessment reports (EPAR) authorised medicine

Comment:
  ATC code: A10BD23
  Product: D11067<US>

Cross-references:
  PubChem: 375581014
